Xylenes
Xenopus laevis, Comparative Toxicogenomics Database, MeSH D014992

Interactions in context:
- Xylenes results in decreased activity of [GRIN1 protein binds to GRIN2A protein] (PMID 11090101)
- Xylenes results in decreased activity of [GRIN1 protein binds to GRIN2B protein] (PMID 11090101)
